Pathway: L-rhamnose degradation
Organism: Klebsiella pneumoniae subsp. pneumoniae (strain ATCC 700721 / MGH 78578)

Class: Carbohydrate degradation

Sub-pathway: glycerone phosphate from L-rhamnose
Step 1 of 3: L-rhamnose isomerase, gene rhaA (KPN78578_41670), UniProt A6TGA7, EC 5.3.1.14
  L-rhamnopyranose = L-rhamnulose [RHEA:23160]
  Cofactors: Mn(2+)
  Location: Cytoplasm
  Function: Catalyzes the interconversion of L-rhamnose and L-rhamnulose.
  Evidence for the pathway: by sequence model
Step 2 of 3: Rhamnulokinase, gene rhaB (KPN78578_41680), UniProt A6TGA8, EC 2.7.1.5
  L-rhamnulose + ATP = L-rhamnulose 1-phosphate + ADP + H(+) [RHEA:20117]
  Cofactors: Mg(2+)
  Evidence for the pathway: by sequence model
Step 3 of 3: Rhamnulose-1-phosphate aldolase, gene rhaD (KPN78578_41660), UniProt A6TGA6, EC 4.1.2.19
  L-rhamnulose 1-phosphate = (S)-lactaldehyde + dihydroxyacetone phosphate [RHEA:19689]
  Cofactors: Zn(2+)
  Location: Cytoplasm
  Evidence for the pathway: by sequence model
